One subsystem of iSFV_1184, a genome-scale metabolic model of Shigella flexneri 5 str. 8401: 15 reactions and 8 genes.

1. Murein polymerizing transglycosylase
   2 Undecaprenyl-diphospho-N-acetylmuramoyl-(N-acetylglucosamine)-L-ala-D-glu-meso-2,6-diaminopimeloyl-D-ala-D-ala [cytosol] → 2 H+ [cytosol] + Two linked disacharide pentapeptide murein units (uncrosslinked, middle of chain) [periplasm] + 2 Undecaprenyl diphosphate [cytosol]
   Genes: (mrcA [SFV_3401] and mviN [SFV_1091]) or (mrcB [SFV_0134] and mviN [SFV_1091]) or (mviN [SFV_1091] and pbpC [SFV_2566])
   MetaNetX MNXR143249

2. Murein D,D-carboxypeptidase (murein5p5p) (periplasm), EC 3.4.16.4
   H2O + Two linked disacharide pentapeptide murein units (uncrosslinked, middle of chain) → D-Alanine + Two linked disacharide pentapeptide and tetrapeptide murein units (uncrosslinked, middle of chain)  (periplasm)
   Genes: dacA [SFV_0694] or dacB [SFV_3212]
   MetaNetX MNXR101431

3. Murein D,D-carboxypeptidase (murein5p4p) (periplasm), EC 3.4.16.4
   H2O + Two linked disacharide pentapeptide and tetrapeptide murein units (uncrosslinked, middle of chain) → D-Alanine + Two linked disacharide tetrapeptide murein units (uncrosslinked, middle of chain)  (periplasm)
   Genes: dacA [SFV_0694] or dacB [SFV_3212]
   MetaNetX MNXR143208

4. Murein L,D-carboxypeptidase (murein4p4p) (periplasm), EC 3.4.17.13
   H2O + Two linked disacharide tetrapeptide murein units (uncrosslinked, middle of chain) → D-Alanine + Two linked disacharide tetrapeptide and tripeptide murein units (uncrosslinked, middle of chain)  (periplasm)
   MetaNetX MNXR143238

5. Murein L,D-carboxypeptidase (murein4p3p) (periplasm), EC 3.4.17.13
   H2O + Two linked disacharide tetrapeptide and tripeptide murein units (uncrosslinked, middle of chain) → D-Alanine + Two linked disacharide tripeptide murein units (uncrosslinked, middle of chain)  (periplasm)
   MetaNetX MNXR143240

6. Murein crosslinking transpeptidase 1A:(A2pm->D-ala) (periplasm)
   Two linked disacharide pentapeptide murein units (uncrosslinked, middle of chain) → D-Alanine + Two disacharide linked murein units, pentapeptide crosslinked tetrapeptide (A2pm->D-ala) (middle of chain)  (periplasm)
   Genes: ftsI [SFV_0077] or mrdA [SFV_0691] or mrcB [SFV_0134] or mrcA [SFV_3401]
   MetaNetX MNXR101426

7. Murein D,D-carboxypeptidase (murein5px4p) (periplasm), EC 3.4.16.4
   H2O + Two disacharide linked murein units, pentapeptide crosslinked tetrapeptide (A2pm->D-ala) (middle of chain) → D-Alanine + Two disacharide linked murein units, tetrapeptide corsslinked tetrapeptide (A2pm->D-ala) (middle of chain)  (periplasm)
   Genes: dacA [SFV_0694] or dacB [SFV_3212]
   MetaNetX MNXR143206

8. Murein L,D-carboxypeptidase (murein5px4p) (periplasm), EC 3.4.17.13
   H2O + Two disacharide linked murein units, pentapeptide crosslinked tetrapeptide (A2pm->D-ala) (middle of chain) → D-Alanyl-D-alanine + Two disacharide linked murein units, tripeptide crosslinked tetrapeptide (A2pm->D-ala) (middle of chain)  (periplasm)
   MetaNetX MNXR143237

9. Murein crosslinking transpeptidase 1B:(A2pm->A2pm) (periplasm)
   Two linked disacharide pentapeptide murein units (uncrosslinked, middle of chain) → D-Alanyl-D-alanine + Two disacharide linked murein units, pentapeptide corsslinked tripeptide (A2pm->A2pm) (middle of chain)  (periplasm)
   Genes: mrcB [SFV_0134] or mrcA [SFV_3401]
   MetaNetX MNXR143204

10. Murein L,D-carboxypeptidase (murein5px3p) (periplasm), EC 3.4.17.13
   H2O + Two disacharide linked murein units, pentapeptide corsslinked tripeptide (A2pm->A2pm) (middle of chain) → D-Alanyl-D-alanine + Two disacharide linked murein units, tripeptide crosslinked tripeptide (A2pm->A2pm) (middle of chain)  (periplasm)
   MetaNetX MNXR143241

11. Murein polymerizing transglycosylase 2 (three linked units)
   Two linked disacharide pentapeptide murein units (uncrosslinked, middle of chain) [periplasm] + Undecaprenyl-diphospho-N-acetylmuramoyl-(N-acetylglucosamine)-L-ala-D-glu-meso-2,6-diaminopimeloyl-D-ala-D-ala [cytosol] → H+ [cytosol] + Three linked disacharide pentapeptide murein units (uncrosslinked, middle of chain) [periplasm] + Undecaprenyl diphosphate [cytosol]
   Genes: (mrcA [SFV_3401] and mviN [SFV_1091]) or (mrcB [SFV_0134] and mviN [SFV_1091]) or (mviN [SFV_1091] and pbpC [SFV_2566])
   MetaNetX MNXR143250

12. Murein crosslinking transpeptidase 1A:(A2pm->D-ala) (periplasm)
   Three linked disacharide pentapeptide murein units (uncrosslinked, middle of chain) → 2 D-Alanine + Three disacharide linked murein units (pentapeptide crosslinked tetrapeptide (A2pm->D-ala) tetrapeptide corsslinked tetrapeptide (A2pm->D-ala)) (middle of chain)  (periplasm)
   Genes: ftsI [SFV_0077] or mrdA [SFV_0691] or mrcA [SFV_3401] or mrcB [SFV_0134]
   MetaNetX MNXR143205

13. Murein D,D-carboxypeptidase (murein5px4px4p) (periplasm), EC 3.4.16.4
   H2O + Three disacharide linked murein units (pentapeptide crosslinked tetrapeptide (A2pm->D-ala) tetrapeptide corsslinked tetrapeptide (A2pm->D-ala)) (middle of chain) → D-Alanine + Three disacharide linked murein units (tetrapeptide crosslinked tetrapeptide (A2pm->D-ala) & tetrapeptide corsslinked tetrapeptide (A2pm->D-ala)) (middle of chain)  (periplasm)
   Genes: dacA [SFV_0694] or dacB [SFV_3212]
   MetaNetX MNXR143207

14. Murein L,D-carboxypeptidase (murein5p5p) (periplasm), EC 3.4.17.13
   H2O + Two linked disacharide pentapeptide murein units (uncrosslinked, middle of chain) → D-Alanyl-D-alanine + Two linked disacharide pentapeptide and tripeptide murein units (uncrosslinked, middle of chain)  (periplasm)
   MetaNetX MNXR143239

15. Murein D,D-carboxypeptidase (murein5p3p) (periplasm), EC 3.4.16.4
   H2O + Two linked disacharide pentapeptide and tripeptide murein units (uncrosslinked, middle of chain) → D-Alanine + Two linked disacharide tetrapeptide and tripeptide murein units (uncrosslinked, middle of chain)  (periplasm)
   Genes: dacA [SFV_0694] or dacB [SFV_3212]
   MetaNetX MNXR143209

Subsystem: Murein Biosynthesis